SPTBN4 (spectrin, beta, non-erythrocytic 4)
Signalling relations curated in SPIKE. Organism: Homo sapiens.

Interacts with: PTPRN (IP) [PMID 16713569]; PTPRN2 (IP) [PMID 16713569]; DISC1 (Y2H) [PMID 12812986, 17145710]; CELSR3 (Y2H) [PMID 17145710]